Organism: Homo sapiens
Source: HGNC, mainclass

Members (3):
1. DANCR, SNHG12, SNHG28

Category: Small nucleolar RNA non-coding host genes